Nr1h5, nuclear receptor subfamily 1, group H, member 5 (Mus musculus)
============================================================

Lipid-related gene in the LIPID MAPS Proteome Database (LMP001017). Gene ID 381463. UniProt E9Q5A6.

Synonyms: Fxrb
Map Location: 3 F2.2 3
Similarity: Belongs to the nuclear hormone receptor family. {ECO:0000256 RuleBase:RU000377}.
Similarity: Contains nuclear receptor DNA-binding domain. {ECO:0000256 SAAS:SAAS00067380}.
GO function: sequence-specific DNA binding (IEA); sequence-specific DNA binding transcription factor activity (IEA); steroid hormone receptor activity (IEA); zinc ion binding (IEA)
GO process: transcription, DNA-templated (IEA)
GO component: nucleus (IEA)
Domains: Liver X receptor; Nuclear hormone receptor, ligand-binding; Nuclear hormone receptor, ligand-binding, core; Steroid hormone receptor; Zinc finger, NHR/GATA-type; Zinc finger, nuclear hormone receptor-type